MNXR131003: reaction in the MetaNetX namespace

Reaction: L-Alanyl-D-lysine (MNXM168076) = L-Alanyl-L-lysine (MNXM727213)
Not balanced or not checked.
EC numbers: 5.1.1

The same reaction in each source database:
- SABIO-RK 12011: L-Alanyl-L-lysine = L-Alanyl-D-lysine
